MNXR156798: Exchange of GlyLysPhe

Reaction: Glycyl-Lysyl-Phenylalanine [side 1] = Glycyl-Lysyl-Phenylalanine [side 2]
Mass and charge balanced. Transport between compartments.

The same reaction in each source database:
- BiGG EX_glylysphe_e (Exchange of GlyLysPhe): Glycyl-Lysyl-Phenylalanine [model boundary] = Glycyl-Lysyl-Phenylalanine [extracellular]
